Candidate Homo sapiens genes, from OCR of the figure and alias matching: PTEN, SNHG7, MTOR

Caption: Schematic illustration proposed for the probable role of PI3K axis in AML cells. Through aberrant over-expression of SNHG7 activation, subsequently leads to over activation PI3K signaling pathway in AML cells. Upon BGL3 downregulation and this defective loop may be responsible for providing a chance for AML cells to proliferate more strongly
Paper: Correlation of SNHG7 and BGL3 expression in patients with de novo acute myeloid leukemia; novel insights into lncRNA effect in PI3K signaling context in AML pathogenesis. Saeed Hassani, et al. Biochem Biophys Rep. 2024 Dec;40(NA). PMC11513491, F3
Pathway figure: Schematic illustration proposed for the probable role of PI3K axis in AML cells
